EC 1.14.12.10: benzoate 1,2-dioxygenase (BRENDA)
Synonyms: BDO, BenA, benABC, benzoate 1,2-dioxygenase, benzoate 1,2-dioxygenase oxygenase, benzoate 1,2-dioxygenase system, benzoate dioxygenase, benzoate hydroxylase, benzoic hydroxylase, BZDO, BZDO enzyme, EC 1.13.99.2, oxygenase, benzoate 1,2-di-
BRENDA pathways: aerobic toluene degradation
KEGG pathways: Benzoate degradation; Microbial metabolism in diverse environments
MetaCyc pathways: benzoate degradation I (aerobic)

Protein in Pseudomonas putida: C-1 [Yamaguchi 1980, Yamaguchi 1982]; studied in [Wolfe 2002, Crosby 1991, Kim 2006, Neibergall 2007, Rivard 2015]; and strain KTSY01 [Sun 2008]
Reaction and mechanism in Pseudomonas putida: benzoate + NADH + H+ + O2 = (1R,6S)-1,6-dihydroxycyclohexa-2,4-diene-1-carboxylate + NAD+ (the enzyme consists of two proteins, a NADH-cytochrome c reductase and an oxygenase) [Yamaguchi 1980]; benzoate + NADH + H+ + O2 = (1R,6S)-1,6-dihydroxycyclohexa-2,4-diene-1-carboxylate + NAD+ (proposed catalytic cycle) [Wolfe 2002]
Natural substrates and products in Pseudomonas putida: benzoate + O2 + NADH + H+ -> 2-hydro-1,2-dihydroxybenzoate + NAD+ [Yamaguchi 1982]; benzoate + NADH + H+ + O2 -> (1R,6S)-1,6-dihydroxycyclohexa-2,4-diene-1-carboxylate + NAD+ [Sun 2008, Rivard 2015]; benzoate + NADH + H+ + O2 -> cis-1,2-dihydroxy-cyclohexa-3,5-diene-1-carboxylate + NAD+ (product: Recombinant strain with overexpression of benABC gene and benD knockout. Highest biotransformation is found with cells grown on 2.88 g/l Na-benzoate, yielding approximately 2.3 g/l 1,2-dihydroxy-cyclohexa-3,5-diene-1-carboxylic acid with a yield of 73%. The biotransformation yield decreases along with the increase in substrate benzoate concentration. The benD knockout mutant harboring BZDO genes produced concentration of cis-diol product in fermentation (17 g/l, 61% yield).) [Sun 2008]
Substrates and products in Pseudomonas putida: 3-aminobenzoate + O2 + NADH -> 3-amino-2-hydro-1,2-dihydroxybenzoate [Yamaguchi 1980]; 3-chlorobenzoate + O2 + NADH + H+ -> 3-chloro-2-hydro-1,2-dihydroxybenzoate + NAD+ [Yamaguchi 1980, Wolfe 2002]; 3-fluorobenzoate + O2 + NADH + H+ -> 3-fluoro-2-hydro-1,2-dihydroxybenzoate + NAD+ (benzoate analogues with substituents in meta position are oxygenated more rapidly than those with ortho- or para substitution) [Yamaguchi 1980]; 3-methylbenzoate + O2 + NADH + H+ -> 3-methyl-2-hydro-1,2-dihydroxybenzoate + NAD+ [Yamaguchi 1980, Wolfe 2002]; 4-fluorobenzoate + O2 + NADH -> 4-fluoro-2-hydro-1,2-dihydroxybenzoate [Yamaguchi 1980]; benzoate + NADH-cytochrome c reductase component + H+ + O2 <=> (1R,6S)-1,6-dihydroxycyclohexa-2,4-diene-1-carboxylate + NAD+-cytochrome c reductase component [Yamaguchi 1980]; benzoate + O2 + NADH + H+ -> 2-hydro-1,2-dihydroxybenzoate + NAD+ [Yamaguchi 1980, Kim 2006]; 3-fluorobenzoate + O2 + NADH + H+ -> 3-fluoro-2-hydro-1,2-dihydroxybenzoate + NAD+ [Wolfe 2002]; benzoate + O2 + NADH -> 2-hydro-1,2-dihydroxybenzoate + NAD+ [Wolfe 2002]; benzene + O2 + NADH -> (R,S)-1,2-dihydro-1,2-dihydroxycatechol + NAD+ [Crosby 1991]; benzoate 1,2 dioxygenase oxygenase component (BZDO) prepared in a form with the Rieske cluster oxidized and the mononuclear iron in the Fe(III) state can utilize H2O2 as a source of reduced oxygen to form the correct cis-dihydrodiol product from benzoate [Neibergall 2007]
Cofactors in Pseudomonas putida: FAD (requirement, benzoate 1,2-dioxygenase system consists of 2 proteins: a 37500 Da NADH-cytochrome c reductase containing 1 FAD and 1 iron-sulfur cluster [2Fe-2S] and an oxygenase which may contain 4 [2Fe-2S] clusters) [Yamaguchi 1980]; NADH (requirement, benzoate 1,2-dioxygenase system consists of 2 proteins: a 37500 Da NADH-cytochrome c reductase containing 1 FAD and 1 iron-sulfur cluster [2Fe-2S] and an oxygenase which may contain 4 [2Fe-2S] clusters) [Yamaguchi 1980]; FAD (1 FAD per enzyme monomer) [Wolfe 2002]; iron-sulfur center (each alpha-subunit contains a Rieske [2Fe-2S] cluster and a mononuclear iron site) [Wolfe 2002]; NADH [Wolfe 2002, Kim 2006, Rivard 2015]; [2Fe-2S]-center [Rivard 2015]
Metals and ions in Pseudomonas putida: Iron (10 mol of iron per mol of enzyme, [2Fe-2S] clusters) [Yamaguchi 1980]; Iron (iron sulfur protein with [2Fe-2S]clusters and additional iron atoms) [Yamaguchi 1982]; Iron (alpha-subunit contains 8.2 mol of iron) [Yamaguchi 1982]; Iron (oxygenase component: 2.7 mol/mol of alphabeta subunit, each alpha subunit contains a Rieske [2Fe-2S] cluster and a mononuclear iron site, reductase component: 2.02 mol/monomer) [Wolfe 2002]; Iron (each alpha-subunit contains a Rieske [2Fe-2S] cluster and a mononuclear iron site) [Wolfe 2002]
KM in Pseudomonas putida: 0.0039 mM for benzoate [Yamaguchi 1980]; 0.0043 mM for O2 [Yamaguchi 1980]; 0.0048 mM for NADH [Yamaguchi 1980]; 0.026 mM for NADH-cytochrome c reductase component [Yamaguchi 1980]
kcat in Pseudomonas putida: 367 s-1 for benzoate (in the presence of saturating amounts of NADH-cytochrome c reductase) [Yamaguchi 1980]; 4.4 s-1 for benzoate (at pH 6.8 temperature not specified in the publication) [Rivard 2015]
Specific activity in Pseudomonas putida: 4.9 µmol/min/mg [Yamaguchi 1980]; 1.36 µmol/min/mg (benzoate oxygenase) [Wolfe 2002]; 790 µmol/min/mg (benzoate reductase, reduction of K3Fe(CN)6) [Wolfe 2002]; The recombinant bacteria shows a BZDO activity of 1.2 mmol benzoate per gram cell dry weight, while Pseudomonas putida KTSY01 shows a BZDO activity of only 0.09 mmol. [Sun 2008]
Subunits in Pseudomonas putida: hexamer (alpha3,beta3, 3 * 20000 + 3 * 50000, oxygenase component of the enzyme system, SDS-PAGE) [Yamaguchi 1982]; monomer (1 * 38000, reductase component of the enzyme system) [Yamaguchi 1982]; hexamer (alpha3,beta3, 3 * 19000 + 3 * 49000, oxygenase component, SDS-PAGE) [Wolfe 2002]; monomer (1 * 38000, reductase component, sedimentation analysis, SDS-PAGE) [Wolfe 2002]
Molecular weight in Pseudomonas putida: 37500 Da (NADH-cytochrome c component) [Yamaguchi 1980]; 270000 Da (oxygenase component, gel filtration) [Yamaguchi 1980]; 273000 Da (oxygenase component, sedimentation equilibrium) [Yamaguchi 1980]; 280000 Da (oxygenase component, native PAGE) [Yamaguchi 1980]; 20000 Da (alpha3,beta3, 3 * 20000 + 3 * 50000, oxygenase component of the enzyme system, SDS-PAGE) [Yamaguchi 1982]; 38000 Da (1 * 38000, reductase component of the enzyme system) [Yamaguchi 1982]; 50000 Da (alpha3,beta3, 3 * 20000 + 3 * 50000, oxygenase component of the enzyme system, SDS-PAGE) [Yamaguchi 1982]; 201000 Da (sedimentation equilibrium) [Yamaguchi 1982]; 19000 Da (alpha3,beta3, 3 * 19000 + 3 * 49000, oxygenase component, SDS-PAGE) [Wolfe 2002]; 38000 Da (reductase component) [Wolfe 2002]; 49000 Da (alpha3,beta3, 3 * 19000 + 3 * 49000, oxygenase component, SDS-PAGE) [Wolfe 2002]; 195000 Da (sedimentation analysis) [Wolfe 2002]; 195000 Da (oxygenase component, sedimentation analysis) [Wolfe 2002]; 204000 Da (SDS-PAGE) [Wolfe 2002]; 51500 Da (alpha-subunit BenA, calculated from amino acid sequence) [Kim 2006]
pH optimum in Pseudomonas putida: 6.7 (oxygenase component) [Yamaguchi 1980]; 8.2 (NADH-cytochrome c reductase component) [Yamaguchi 1980]; 7 (assay at) [Sun 2008]
pH range in Pseudomonas putida: 6-8 (pH 6.0: about 55% activity, pH 8.0: about 60% activity) [Yamaguchi 1980]
Temperature optimum in Pseudomonas putida: 24 °C (assay at) [Yamaguchi 1980]; 30 °C (assay at) [Sun 2008]
pI in Pseudomonas putida: 5.54 (alpha-subunit BenA, calculated from amino acid sequence) [Kim 2006]
Stability in Pseudomonas putida: Pseudomonas putida may be one of these bacteria that exhibits a strong tolerance to the toxicity of benzoate. [Sun 2008]
Cloning in Pseudomonas putida: The genes benABC encoding benzoate dioxygenase are cloned into plasmid pSYM01 which harboring a cis-diol dehydrogenase knockout and overexpressed in Pseudomona putida KTSY01. [Sun 2008]
Purification in Pseudomonas putida: oxygenase component [Yamaguchi 1980]; benzoate oxygenase and reductase component [Wolfe 2002]; DEAE-Sepharose Fast Flow column chromatography and Ultrogel AcA 34 gel filtration [Wolfe 2002]; Q-Sepharose column chromatography and Superdex 200 GPC column gel filtration [Kim 2006]
Application in Pseudomonas putida: synthesis (production of (R,S)-1,2-dihydroxycatechol, which is used as a polymerisation monomer) [Crosby 1991]; synthesis (Synthesis of useful chiral chemical products: biotransformation of benzoate to cis-diols) [Sun 2008]
Names used in Pseudomonas putida: BZDO [Wolfe 2002, Rivard 2015]; BenA [Kim 2006]; benzoate dioxygenase [Kim 2006, Sun 2008]; benABC (genes are organized in a single cluster and are under benzoate induced regulation. The benABC genes jointly encode benzoate 1,2-dioxygenase, which catalyzes the dihydroxylation of benzoate to produce 1,2-dihydroxy-cyclohexa-3,5-diene-1-carboxylic acid) [Sun 2008]; benzoate 1,2-dioxygenase [Sun 2008]; benzoate 1,2-dioxygenase system (BZDOS) [Sun 2008]; BZDO enzyme [Sun 2008]; benzoate 1,2-dioxygenase oxygenase [Rivard 2015]

Protein in Acinetobacter calcoaceticus: studied in [Xu 2003, Ge 2003]
Natural substrates and products in Acinetobacter calcoaceticus: benzoate + O2 + NADH -> 2-hydro-1,2-dihydroxybenzoate + NAD+ [Xu 2003]; benzoate + O2 + NADH -> 2-hydro-1,2-dihydroxybenzoate + NAD+ (catabolism of aromatic compounds) [Ge 2003]
Substrates and products in Acinetobacter calcoaceticus: 2-methylbenzoate + O2 + NADH -> cis-1,2-dihydro-1,2-dihydroxy-2-methyl-benzoate + NAD+ [Ge 2003]; 3-chlorobenzoate + O2 + NADH + H+ -> 3-chloro-2-hydro-1,2-dihydroxybenzoate + NAD+ [Ge 2003]; 3-methylbenzoate + O2 + NADH + H+ -> 3-methyl-2-hydro-1,2-dihydroxybenzoate + NAD+ [Ge 2003]; benzoate + O2 + NADH -> 2-hydro-1,2-dihydroxybenzoate + NAD+ [Ge 2003]
Cofactors in Acinetobacter calcoaceticus: NADH [Xu 2003, Ge 2003]; iron-sulfur centre ([2Fe-2S] Rieske center) [Ge 2003]
Metals and ions in Acinetobacter calcoaceticus: Iron (active site mononuclear iron) [Ge 2003]
KM in Acinetobacter calcoaceticus: 0.026 mM for benzoate (pH 7, 25°C) [Ge 2003]; 0.089 mM for 3-methylbenzoate (pH 7, 25°C) [Ge 2003]; 0.113 mM for 3-chlorobenzoate (pH 7, 25°C) [Ge 2003]; 1.401 mM for 2-Methylbenzoate (pH 7, 25°C) [Ge 2003]
kcat in Acinetobacter calcoaceticus: 3 s-1 for 3-chlorobenzoate (pH 7, 25°C) [Ge 2003]; 4.2 s-1 for 2-Methylbenzoate (pH 7, 25°C) [Ge 2003]; 7 s-1 for 3-methylbenzoate (pH 7, 25°C) [Ge 2003]; 8.6 s-1 for benzoate (pH 7, 25°C) [Ge 2003]
Specific activity in Acinetobacter calcoaceticus: 5 µmol/min/mg (pH 7, 25°C, with 3-methylbenzoate as substrate) [Ge 2003]
Subunits in Acinetobacter calcoaceticus: trimer (2 * alpha + 1 * beta subunit, alpha subunits are hydroxylase components, beta subunit is the electron transfer component) [Xu 2003]
Molecular weight in Acinetobacter calcoaceticus: 52300 Da (calculated from the deduced amino acid sequence, alpha subunit) [Xu 2003]
Storage in Acinetobacter calcoaceticus: -80°C, stable for at least 6 months [Ge 2003]
Cloning in Acinetobacter calcoaceticus: expressed in Pseudomonas putida CL01 as His-tag fusion protein [Ge 2003]
Purification in Acinetobacter calcoaceticus: recombinant and native enzyme [Ge 2003]

Protein in Rhodococcus ruber: studied in [Tavakoli 2016]
Substrates and products in Rhodococcus ruber: benzene + NADH + H+ + O2 -> (not stated) [Tavakoli 2016]; benzoate + NADH + H+ + O2 -> (not stated) [Tavakoli 2016]; butyl benzol + NADH + H+ + O2 -> (not stated) [Tavakoli 2016]; ethyl benzene + NADH + H+ + O2 highest activity; products: (not stated) [Tavakoli 2016]
Cofactors in Rhodococcus ruber: NADH [Tavakoli 2016]
Subunits in Rhodococcus ruber: x * 25000, SDS-PAGE [Tavakoli 2016]
Temperature optimum in Rhodococcus ruber: 25 [Tavakoli 2016]
pI in Rhodococcus ruber: isoelectric focusing 10.4 [Tavakoli 2016]
Cloning in Rhodococcus ruber: expressed in Escherichia coli BL21(DE3) cells [Tavakoli 2016]
Purification in Rhodococcus ruber: Hi Trap SP-FF Sepharose column chromatography [Tavakoli 2016]
Names used in Rhodococcus ruber: BenA [Tavakoli 2016]
KM (mM) in Rhodococcus ruber: 0.00558 benzoate at pH 8.5 and 25°C [Tavakoli 2016]
pH Optimum in Rhodococcus ruber: 8.5 [Tavakoli 2016]

Protein in Rhodococcus opacus: studied in [Solyanikova 2017]
Natural substrates and products in Rhodococcus opacus: benzoate + NADH + H+ + O2 -> (1R,6S)-1,6-dihydroxycyclohexa-2,4-diene-1-carboxylate + NAD+ [Solyanikova 2017]
Cofactors in Rhodococcus opacus: NADH [Solyanikova 2017]
Inhibitors (-) in Rhodococcus opacus: 2-Chlorobenzoate [Solyanikova 2017]; 3,5-dichlorobenzoate [Solyanikova 2017]; 3-methylbenzoate [Solyanikova 2017]
Ki in Rhodococcus opacus: 0.0147 mM for 3,5-dichlorobenzoate (at pH 8.0 and 25°C) [Solyanikova 2017]; 0.3375 mM for 2-Chlorobenzoate (at pH 8.0 and 25°C) [Solyanikova 2017]; 0.8703 mM for 3-methylbenzoate (at pH 8.0 and 25°C) [Solyanikova 2017]
Names used in Rhodococcus opacus: BDO [Solyanikova 2017]

Protein in Pseudomonas putida C-1: C-1 [Yamaguchi 1980, Yamaguchi 1982]
Natural substrates and products in Pseudomonas putida C-1: benzoate + O2 + NADH + H+ -> 2-hydro-1,2-dihydroxybenzoate + NAD+ [Yamaguchi 1982]
Substrates and products in Pseudomonas putida C-1: 3-aminobenzoate + O2 + NADH -> 3-amino-2-hydro-1,2-dihydroxybenzoate [Yamaguchi 1980]; 3-chlorobenzoate + O2 + NADH + H+ -> 3-chloro-2-hydro-1,2-dihydroxybenzoate + NAD+ [Yamaguchi 1980]; 3-fluorobenzoate + O2 + NADH + H+ -> 3-fluoro-2-hydro-1,2-dihydroxybenzoate + NAD+ (benzoate analogues with substituents in meta position are oxygenated more rapidly than those with ortho- or para substitution) [Yamaguchi 1980]; 4-fluorobenzoate + O2 + NADH -> 4-fluoro-2-hydro-1,2-dihydroxybenzoate [Yamaguchi 1980]; benzoate + O2 + NADH + H+ -> 2-hydro-1,2-dihydroxybenzoate + NAD+ [Yamaguchi 1980]

Protein in Pseudomonas putida mt-2 / ATCC 33015 / DSM 3931 / NCIB 12182 / NCIMB 12182: studied in [Wolfe 2002, Neibergall 2007, Rivard 2015]
Natural substrates and products in Pseudomonas putida mt-2 / ATCC 33015 / DSM 3931 / NCIB 12182 / NCIMB 12182: benzoate + NADH + H+ + O2 -> (1R,6S)-1,6-dihydroxycyclohexa-2,4-diene-1-carboxylate + NAD+ [Rivard 2015]
Substrates and products in Pseudomonas putida mt-2 / ATCC 33015 / DSM 3931 / NCIB 12182 / NCIMB 12182: 3-chlorobenzoate + O2 + NADH + H+ -> 3-chloro-2-hydro-1,2-dihydroxybenzoate + NAD+ [Wolfe 2002]; 3-fluorobenzoate + O2 + NADH + H+ -> 3-fluoro-2-hydro-1,2-dihydroxybenzoate + NAD+ [Wolfe 2002]; 3-methylbenzoate + O2 + NADH + H+ -> 3-methyl-2-hydro-1,2-dihydroxybenzoate + NAD+ [Wolfe 2002]; benzoate + O2 + NADH -> 2-hydro-1,2-dihydroxybenzoate + NAD+ [Wolfe 2002]; benzoate 1,2 dioxygenase oxygenase component (BZDO) prepared in a form with the Rieske cluster oxidized and the mononuclear iron in the Fe(III) state can utilize H2O2 as a source of reduced oxygen to form the correct cis-dihydrodiol product from benzoate [Neibergall 2007]

Protein in Rhodococcus sp.: studied in [Haddad 2001]
Substrates and products in Rhodococcus sp.: 3-aminobenzoate + O2 + NADH -> 3-amino-2-hydro-1,2-dihydroxybenzoate (activity in E. coli expressing a presumed dioxygenase component from Rhodococcus) [Haddad 2001]; 3-methylbenzoate + O2 + NADH + H+ -> 3-methyl-2-hydro-1,2-dihydroxybenzoate + NAD+ (activity in E. coli expressing a presumed dioxygenase component from Rhodococcus) [Haddad 2001]; benzoate + O2 + NADH + H+ -> 2-hydro-1,2-dihydroxybenzoate + NAD+ (activity in E. coli expressing a presumed dioxygenase component from Rhodococcus) [Haddad 2001]
Metals and ions in Rhodococcus sp.: Iron [Haddad 2001]
Cloning in Rhodococcus sp.: expression of presumed dioxygenase component in Escherichia coli [Haddad 2001]

Protein in Acinetobacter calcoaceticus BADO ADP1: studied in [Ge 2003]
Natural substrates and products in Acinetobacter calcoaceticus BADO ADP1: benzoate + O2 + NADH -> 2-hydro-1,2-dihydroxybenzoate + NAD+ (catabolism of aromatic compounds) [Ge 2003]
Substrates and products in Acinetobacter calcoaceticus BADO ADP1: 2-methylbenzoate + O2 + NADH -> cis-1,2-dihydro-1,2-dihydroxy-2-methyl-benzoate + NAD+ [Ge 2003]; 3-chlorobenzoate + O2 + NADH + H+ -> 3-chloro-2-hydro-1,2-dihydroxybenzoate + NAD+ [Ge 2003]; 3-methylbenzoate + O2 + NADH + H+ -> 3-methyl-2-hydro-1,2-dihydroxybenzoate + NAD+ [Ge 2003]; benzoate + O2 + NADH -> 2-hydro-1,2-dihydroxybenzoate + NAD+ [Ge 2003]

Protein in Rhodococcus ruber UKMP-5M: studied in [Tavakoli 2016]
Substrates and products in Rhodococcus ruber UKMP-5M: benzene + NADH + H+ + O2 -> (not stated) [Tavakoli 2016]; benzoate + NADH + H+ + O2 -> (not stated) [Tavakoli 2016]; butyl benzol + NADH + H+ + O2 -> (not stated) [Tavakoli 2016]; ethyl benzene + NADH + H+ + O2 highest activity; products: (not stated) [Tavakoli 2016]

Protein in Rhodococcus sp. 19070: studied in [Haddad 2001]
Substrates and products in Rhodococcus sp. 19070: 3-aminobenzoate + O2 + NADH -> 3-amino-2-hydro-1,2-dihydroxybenzoate (activity in E. coli expressing a presumed dioxygenase component from Rhodococcus) [Haddad 2001]; 3-methylbenzoate + O2 + NADH + H+ -> 3-methyl-2-hydro-1,2-dihydroxybenzoate + NAD+ (activity in E. coli expressing a presumed dioxygenase component from Rhodococcus) [Haddad 2001]; benzoate + O2 + NADH + H+ -> 2-hydro-1,2-dihydroxybenzoate + NAD+ (activity in E. coli expressing a presumed dioxygenase component from Rhodococcus) [Haddad 2001]

Protein in Acinetobacter sp.: class IB dioxygenase [Bundy 1998]
Cofactors in Acinetobacter sp.: FAD [Bundy 1998]
Metals and ions in Acinetobacter sp.: Iron (reductase component contains a plant type [2Fe-2S] cluster and a presumed mononuclear iron, the terminal dioxygenase contains a Rieske-type [2Fe-2S] cluster) [Bundy 1998]

Protein in Chromohalobacter sp.: studied in [Kim 2008]
Natural substrates and products in Chromohalobacter sp.: benzoate induces the expression of benzoate 1,2-dioxygenase [Kim 2008]
Cloning in Chromohalobacter sp.: when expressed in Escherichia coli, benzoate 1,2-dioxygenase transforms benzoate into cis-benzoate dihydrodiol [Kim 2008]

Protein in Pseudomonas putida KT 2240: and strain KTSY01 [Sun 2008]
Natural substrates and products in Pseudomonas putida KT 2240: benzoate + NADH + H+ + O2 -> (1R,6S)-1,6-dihydroxycyclohexa-2,4-diene-1-carboxylate + NAD+ [Sun 2008]; benzoate + NADH + H+ + O2 -> cis-1,2-dihydroxy-cyclohexa-3,5-diene-1-carboxylate + NAD+ (product: Recombinant strain with overexpression of benABC gene and benD knockout. Highest biotransformation is found with cells grown on 2.88 g/l Na-benzoate, yielding approximately 2.3 g/l 1,2-dihydroxy-cyclohexa-3,5-diene-1-carboxylic acid with a yield of 73%. The biotransformation yield decreases along with the increase in substrate benzoate concentration. The benD knockout mutant harboring BZDO genes produced concentration of cis-diol product in fermentation (17 g/l, 61% yield).) [Sun 2008]

Protein in Pseudomonas aeruginosa: studied in [Karandikar 2015]
Natural substrates and products in Pseudomonas aeruginosa: benzoate + NADH + H+ + O2 -> 1,2-dihydroxycyclohexa-3,5-diene-1-carboxylate + NAD+ [Karandikar 2015]
Cofactors in Pseudomonas aeruginosa: NADH [Karandikar 2015]

Protein in Acinetobacter calcoaceticus PHEA-2: studied in [Xu 2003]
Natural substrates and products in Acinetobacter calcoaceticus PHEA-2: benzoate + O2 + NADH -> 2-hydro-1,2-dihydroxybenzoate + NAD+ [Xu 2003]

Protein in Pseudomonas putida KT 2440: studied in [Kim 2006]
Substrates and products in Pseudomonas putida KT 2440: benzoate + O2 + NADH + H+ -> 2-hydro-1,2-dihydroxybenzoate + NAD+ [Kim 2006]

Protein in Pseudomonas aeruginosa PP4: studied in [Karandikar 2015]
Natural substrates and products in Pseudomonas aeruginosa PP4: benzoate + NADH + H+ + O2 -> 1,2-dihydroxycyclohexa-3,5-diene-1-carboxylate + NAD+ [Karandikar 2015]

Protein in Rhodococcus opacus 1CP: studied in [Solyanikova 2017]
Natural substrates and products in Rhodococcus opacus 1CP: benzoate + NADH + H+ + O2 -> (1R,6S)-1,6-dihydroxycyclohexa-2,4-diene-1-carboxylate + NAD+ [Solyanikova 2017]

Protein in Acinetobacter sp. ADP1: class IB dioxygenase [Bundy 1998]

References:
[Yamaguchi 1980] Yamaguchi, M.; Fujisawa, H. Purification and characterization of an oxygenase component in benzoate 1,2-dioxygenase system from Pseudomonas arvilla C-1 (1980), J. Biol. Chem., 255, 5058-5063.
[Yamaguchi 1982] Yamaguchi, M.; Fujisawa, H. Subunit structure of oxygenase component in benzoate-1,2-dioxygenase system from Pseudomonas arvilla C-1 (1982), J. Biol. Chem., 257, 12497-12502.
[Bundy 1998] Bundy, B.M.; Campbell, A.L.; Neidle, E.L. Similarities between the antABC-encoded anthranilate dioxygenase and the benABC-encoded benzoate dioxygenase of Acinetobacter sp. strain ADP1 (1998), J. Bacteriol., 180, 4466-4474.
[Haddad 2001] Haddad, S.; Eby, D.M.; Neidle, E.L. Cloning and expression of the benzoate dioxygenase genes from Rhodococcus sp. strain 19070 (2001), Appl. Environ. Microbiol., 67, 2507-2514.
[Wolfe 2002] Wolfe, M.D.; Altier, D.J.; Stubna, A.; Popescu, C.V.; Muenck, E.; Lipscomb, J.D. Benzoate 1,2-dioxygenase from Pseudomonas putida: single turnover kinetics and regulation of a two-component Rieske dioxygenase (2002), Biochemistry, 41, 9611-9626.
[Xu 2003] Xu, Y.; Chen, M.; Zhang, W.; Lin, M. Genetic organization of genes encoding phenol hydroxylase, benzoate 1,2-dioxygenase alpha subunit and its regulatory proteins in Acinetobacter calcoaceticus PHEA-2 (2003), Curr. Microbiol., 46, 235-240.
[Ge 2003] Ge, Y.; Eltis, L.D. Characterization of hybrid toluate and benzoate dioxygenases (2003), J. Bacteriol., 185, 5333-5341.
[Crosby 1991] Crosby, J. Synthesis of optically active compounds: A large scale perspective (1991), Tetrahedron, 47, 4789-4846.
[Kim 2006] Kim, Y.H.; Cho, K.; Yun, S.H.; Kim, J.Y.; Kwon, K.H.; Yoo, J.S.; Kim, S.I. Analysis of aromatic catabolic pathways in Pseudomonas putida KT 2440 using a combined proteomic approach: 2-DE/MS and cleavable isotope-coded affinity tag analysis (2006), Proteomics, 6, 1301-1318.
[Neibergall 2007] Neibergall, M.B.; Stubna, A.; Mekmouche, Y.; Muenck, E.; Lipscomb, J.D. Hydrogen peroxide dependent cis-dihydroxylation of benzoate by fully oxidized benzoate 1,2-dioxygenase (2007), Biochemistry, 46, 8004-8016.
[Kim 2008] Kim, D.; Kim, S.W.; Choi, K.Y.; Lee, J.S.; Kim, E. Molecular cloning and functional characterization of the genes encoding benzoate and p-hydroxybenzoate degradation by the halophilic Chromohalobacter sp. strain HS-2 (2008), FEMS Microbiol. Lett., 280, 235-241.
[Sun 2008] Sun, S.Y.; Zhang, X.; Zhou, Q.; Chen, J.C.; Chen, G.Q. Microbial production of cis-1,2-dihydroxy-cyclohexa-3,5-diene-1-carboxylate by genetically modified Pseudomonas putida (2008), Appl. Microbiol. Biotechnol., 80, 977-984.
[Karandikar 2015] Karandikar, R.; Badri, A.; Phale, P.S. Biochemical characterization of inducible reductase component of benzoate dioxygenase and phthalate isomer dioxygenases from Pseudomonas aeruginosa strain PP4 (2015), Appl. Biochem. Biotechnol., 177, 318-333 .
[Rivard 2015] Rivard, B.S.; Rogers, M.S.; Marell, D.J.; Neibergall, M.B.; Chakrabarty, S.; Cramer, C.J.; Lipscomb, J.D. Rate-determining attack on substrate precedes rieske cluster oxidation during cis-dihydroxylation by benzoate dioxygenase (2015), Biochemistry, 54, 4652-4664 .
[Solyanikova 2017] Solyanikova, I.P.; Borzova, O.V.; Emelyanova, E.V. Kinetics of interaction between substrates/substrate analogs and benzoate 1,2-dioxygenase from benzoate-degrading Rhodococcus opacus 1CP (2017), Folia Microbiol. (Praha), 62, 355-362 .
[Tavakoli 2016] Tavakoli, A.; Hamzah, A.; Rabu, A. Expression, purification and kinetic characterization of recombinant benzoate dioxygenase from Rhodococcus ruber UKMP-5M (2016), Mol. Biol. Res. Commun., 5, 133-142 .